Pathway: iron-sulfur cluster biosynthesis
Organism: Rickettsia bellii (strain OSU 85-389)

Class: Cofactor biosynthesis

Member: Cysteine desulfurase IscS, gene iscS (A1I_03930), UniProt A8GWB2, EC 2.8.1.7
  (sulfur carrier)-H + L-cysteine = (sulfur carrier)-SH + L-alanine [RHEA:43892]
  Cofactors: pyridoxal 5'-phosphate
  Location: Cytoplasm
  Function: Master enzyme that delivers sulfur to a number of partners involved in Fe-S cluster assembly, tRNA modification or cofactor biosynthesis. Catalyzes the removal of elemental sulfur atoms from cysteine to produce alanine. Functions as a sulfur delivery protein for Fe-S cluster synthesis onto IscU, an Fe-S scaffold assembly protein, as well as other S acceptor proteins.
  Evidence for the pathway: by sequence model
